Caption: Altered mitochondrial metabolism and increased urinary metabolites in the pathways of kynurenine and eicosanoids metabolism are associated with elevated PFASs in COVID-19 patients. (a) Urinary endogenous metabolites-PFASs association analysis. The metabolites that are significantly different between unhealthy controls (HC) and COVID-19 patients (VIP scores > 1.5 in PLS-DA) were used for the analysis. Data were log 2 transformed, and Spearman’s rank correlation was performed. The correlation threshold was set as 0.2 and P value ≤ 0.05. Edge color indicates a positive (red) or inverse (blue) correlation. (b) Multiple linear regression models were used to confirm the adjusted associations between PFASs exposure and altered urinary metabolites in COVID-19 patients. Z scores of Σ (12) PFASs were calculated, and urinary endogenous metabolites were log 2 transformed before analysis. The effect sizes (Beta) and P values were adjusted for age, gender, body mass index (BMI), diabetes, cardiovascular diseases (CVDs), and urine albumin-to-creatinine ratio (UACR). The combined effect of PFASs exposure on a metabolic pathway was meta-analyzed using the random-effects model. (c) The summary of metabolic dysregulations associated with PFASs exposure in COVID-19 patients. The red dots indicate the metabolites with significant positive associations with total PFASs in adjusted multiple linear regression models, while the pink dots were the metabolites without significant associations with PFASs. The gray dots are the metabolites that were not detected or targeted. Abbreviations: PFOS: Perfluorooctanesulfonic acid; PFOA: Perfluorooctanoic acid; 3-HAA: 3-Hydroxyanthranilic acid; N-MNA: N-Methylnicotinamide; 4-AHA: 4-Aminohippuric acid; VMA: Vanillylmandelic acid; Xao: Xanthosine; Xan: Xanthine; m7G: 7-Methylguanosine; Cer: Ceramide; BMI: body mass index; CVD: cardiovascular disease; WBC: white blood cells; RBCs: red blood cells; ROS: reactive oxygen species; TCA: tricarboxylic acid cycle; FAO: fatty acid oxidation. (For interpretation of the references to color in this figure legend, the reader is referred to the web version of this article.)
Paper: Association between urinary per- and poly-fluoroalkyl substances and COVID-19 susceptibility. Junjun Ji, et al. Environ Int. 2021 Mar 19 ;153:106524-106524. PMC7972714, F3
Pathway figure: Altered mitochondrial metabolism and increased urinary metabolites in the pathways of kynurenine and eicosanoids metabolism are associated with elevated PFASs in COVID-19 patients
